Pathway figure: An Integrated—Omics/Chemistry Approach Unravels Enzymatic and Spontaneous Steps to Form Flavoalkaloidal Nudicaulin Pigments in Flowers of Papaver nudicaule L.
Paper: An Integrated—Omics/Chemistry Approach Unravels Enzymatic and Spontaneous Steps to Form Flavoalkaloidal Nudicaulin Pigments in Flowers of Papaver nudicaule L. Bettina Dudek, et al. Int J Mol Sci. 2021 Apr;22(8):4129. PMC8073789, F3

Caption: Enzyme candidates and metabolites involved in the shikimate, tryptophan, and phenylalanine biosynthetic pathway in five DSs of the petals of yellow P. nudicaule flowers. Heat maps show relative gene expression levels based on log2-transformed RPKM values (reads per kilobase million, blue represents weakly expressed genes, and red represents strongly expressed genes, see ). Heat maps of metabolites (black framed boxes) show abundance (mean values, see ) relative to the highest value of each compound.
